MNXR197067: reaction in the MetaNetX namespace

Reaction: gibberellin A46 + CO2 + succinate = 2-oxoglutarate + O2 + gibberellin A25
Mass and charge balanced.
EC numbers: 1.14.11

The same reaction in each source database:
- MetaCyc RXN-6543: gibberellin A25 + 2-oxoglutarate + dioxygen => gibberellin A46 + succinate + CO2
